Relations of Homo sapiens AKIRIN1 in Comparative Toxicogenomics Database, through Pathway Commons
Pathway Commons computed the links between genes from records about chemicals. Many just mean that two genes share a chemical or a treatment in the cited papers.

AKIRIN1 has its expression controlled by INS [PMID 28628672].
AKIRIN1 is affected by 17beta-estradiol [PMID 25575267, 31614463]; 2,3,7,8-tetrachlorodibenzodioxine [PMID 20106945, 21632981, 34747641]; 3-isobutyl-1-methyl-7H-xanthine [PMID 28628672]; Arsenic [PMID 25304211]; N(alpha)-methyl-L-tryptophan [PMID 31054353]; Zinc deficiency [PMID 18593933]; acrolein [PMID 32699268]; aflatoxin B1 [PMID 27153756]; alpha-pinene [PMID 32699268]; benzo[a]pyrene [PMID 20106945, 21632981]; benzo[a]pyrene diol epoxide I [PMID 20018196]; bisphenol F [PMID 28628672]; butanal [PMID 26079696]; dexamethasone [PMID 28628672]; disodium selenite [PMID 18175754]; doxorubicin [PMID 29803840]; fulvestrant [PMID 31601247]; indometacin [PMID 28628672]; methotrexate [PMID 24449571]; ozone [PMID 32699268]; paracetamol [PMID 22230336, 33387578]; quercetin [PMID 21632981]; torcetrapib [PMID 23228038]; uranium atom [PMID 15672453]; volatile organic compound [PMID 32699268].